Protoporphyrin-IX biosynthesis in Neisseria gonorrhoeae (strain ATCC 700825 / FA 1090)

Class: Porphyrin-containing compound metabolism

Sub-pathway: 5-aminolevulinate from L-glutamyl-tRNA(Glu)
Step 1 of 2: Glutamyl-tRNA reductase, gene hemA (NGO_1403), UniProt Q9ZHD6, EC 1.2.1.70
  (S)-4-amino-5-oxopentanoate + tRNA(Glu) + NADP(+) = L-glutamyl-tRNA(Glu) + NADPH + H(+) [RHEA:12344]
  Evidence for the pathway: by sequence model
Step 2 of 2: Glutamate-1-semialdehyde 2,1-aminomutase, gene hemL (NGO_0040), UniProt Q5FAH9, EC 5.4.3.8
  (S)-4-amino-5-oxopentanoate = 5-aminolevulinate [RHEA:14265]
  Cofactors: pyridoxal 5'-phosphate
  Location: Cytoplasm
  Evidence for the pathway: by sequence model

Sub-pathway: coproporphyrinogen-III from 5-aminolevulinate
Step 4 of 4: Uroporphyrinogen decarboxylase, gene hemE (NGO_0362), UniProt Q5F9N1, EC 4.1.1.37
  uroporphyrinogen III + 4 H(+) = coproporphyrinogen III + 4 CO2 [RHEA:19865]
  Location: Cytoplasm
  Evidence for the pathway: by sequence model
